Regulon: glmS regulon
Organism: Roseiflexus sp. RS-1
Source: RegPrecise 3
Regulator type: RNA regulatory element
Size: 1 genes in 1 operons
Method: comparative genomics reconstruction; positions are relative to the first gene's start codon
Biological process: Amino sugar metabolism
Effector: Glucosamine-6-phosphate
Regulator family: RF00234
Regulog: glmS - Chloroflexia

Regulated operons:
- glmS. Element: AGGCGTGCTGCCGCC... at -218 (score 14.1). Genes: glmS (RoseRS_4064): Glucosamine--fructose-6-phosphate aminotransferase [isomerizing] (EC 2.6.1.16).
